Aluminum
Rattus norvegicus, Comparative Toxicogenomics Database, MeSH D000535

Aluminum results in increased expression of protein:
- Gfap, Il1b, S100b, Tnf (PMID 16545059)
- Alox5, ALT, Il6 (PMID 27368151)
- Mmp2, Mmp9 (PMID 16052892)
- Plcd1 (PMID 10814511)

Aluminum results in decreased activity of protein:
- Aco2, Sod2 (PMID 19010380)
- Idh1, Idh2 (PMID 15486972)
- Ache (PMID 23354609)
- Aco1 (PMID 10806405)
- Cat (PMID 24486960)
- Hk1 (PMID 16969689)

Aluminum results in decreased expression of protein:
- Gnai1, Gnai2 (PMID 9626627)
- Gsr (PMID 24486960)
- Scgb1a1 (PMID 16052892)

Aluminum results in increased activity of protein:
- G6pd (PMID 16572710)
- Ogdh (PMID 10806405)
- Xdh (PMID 11787993)

Aluminum results in decreased expression of mRNA:
- Lonrf2 (PMID 19010380)
- Tfrc (PMID 11068183)

Aluminum results in increased expression of mRNA:
- Alox5 (PMID 27368151)

Aluminum results in decreased secretion of protein:
- Bglap (PMID 9626627)

Aluminum results in increased phosphorylation of protein:
- Mapt (PMID 17662457)

Interactions in context:
- [Aluminum co-treated with Lead co-treated with Mercury co-treated with Manganese co-treated with Selenium co-treated with Zinc] results in increased activity of ACHE protein (PMID 37415728)
- [Aluminum co-treated with Lead co-treated with Mercury co-treated with Manganese co-treated with Selenium] results in increased activity of ACHE protein (PMID 37415728)
- [Aluminum co-treated with Lead co-treated with Mercury co-treated with Manganese] results in increased activity of ACHE protein (PMID 37415728)
- Aluminum promotes the reaction [Lead results in decreased activity of ACHE protein] (PMID 15266904)
- Berberine inhibits the reaction [[Cadmium co-treated with Aluminum co-treated with Fluorides] results in increased activity of ACHE protein] (PMID 29170048)
- Berberine inhibits the reaction [[Cadmium co-treated with Aluminum co-treated with Fluorides] results in increased expression of ACHE mRNA] (PMID 29170048)
- [Cadmium co-treated with Aluminum co-treated with Fluorides] results in increased activity of ACHE protein (PMID 29170048)
- [Cadmium co-treated with Aluminum co-treated with Fluorides] results in increased expression of ACHE mRNA (PMID 29170048)
- Copper inhibits the reaction [Aluminum results in decreased activity of ACHE protein] (PMID 23354609)
- Plant Extracts inhibits the reaction [Aluminum results in decreased activity of ACHE protein] (PMID 24486960)
- caffeic acid inhibits the reaction [Aluminum results in increased expression of ALOX5 mRNA] (PMID 27368151)
- caffeic acid inhibits the reaction [Aluminum results in increased expression of ALOX5 protein] (PMID 27368151)
- caffeic acid inhibits the reaction [Aluminum results in increased expression of ALT protein] (PMID 27368151)
- Berberine inhibits the reaction [[Cadmium co-treated with Aluminum co-treated with Fluorides] results in increased expression of APP mRNA] (PMID 29170048)
- [Cadmium co-treated with Aluminum co-treated with Fluorides] results in increased expression of APP mRNA (PMID 29170048)
- BAX protein affects the susceptibility to Aluminum (PMID 20385067)
- Aluminum inhibits the reaction [Calcitriol results in increased secretion of BGLAP protein] (PMID 9626627)
- Calcitriol inhibits the reaction [Aluminum results in decreased secretion of BGLAP protein] (PMID 9626627)
- [Aluminum co-treated with Lead co-treated with Mercury co-treated with Manganese] results in increased expression of CASP3 protein (PMID 37415728)
- Aluminum binds to and results in increased activity of CASR protein (PMID 10231437)
- [Aluminum binds to and results in increased activity of CASR protein] which results in increased abundance of Calcium (PMID 10231437)
- [Aluminum binds to and results in increased activity of CASR protein] which results in increased abundance of Inositol Phosphates (PMID 10231437)
- [Aluminum co-treated with Lead co-treated with Mercury co-treated with Manganese co-treated with Selenium] results in decreased activity of CAT protein (PMID 37415728)
- [Aluminum co-treated with Lead co-treated with Mercury co-treated with Manganese co-treated with Zinc] results in decreased activity of CAT protein (PMID 37415728)
- [Aluminum co-treated with Lead co-treated with Mercury co-treated with Manganese] results in decreased activity of CAT protein (PMID 37415728)
- CAT protein results in decreased susceptibility to [Tyramine co-treated with Aluminum] (PMID 15526171)
- Plant Extracts inhibits the reaction [Aluminum results in decreased activity of CAT protein] (PMID 24486960)
- Aluminum inhibits the reaction [SCH 23390 binds to DRD1 protein] (PMID 9109525)
- Aluminum inhibits the reaction [3-N-methylspiperone binds to DRD2 protein] (PMID 9109525)
- Vitamin E inhibits the reaction [Aluminum results in increased expression of GFAP protein] (PMID 16545059)
- Plant Extracts inhibits the reaction [Aluminum results in decreased expression of GSR protein] (PMID 24486960)
- Meclofenoxate inhibits the reaction [Aluminum results in decreased activity of HK1 protein] (PMID 16969689)
- Berberine inhibits the reaction [[Cadmium co-treated with Aluminum co-treated with Fluorides] results in increased expression of IL1B protein] (PMID 29170048)
- [Cadmium co-treated with Aluminum co-treated with Fluorides] results in increased expression of IL1B protein (PMID 29170048)
- caffeic acid inhibits the reaction [Aluminum results in increased expression of IL1B protein] (PMID 27368151)
- Vitamin E inhibits the reaction [Aluminum results in increased expression of IL1B protein] (PMID 16545059)
- [Aluminum co-treated with Lead co-treated with Mercury co-treated with Manganese] results in increased expression of IL6 protein (PMID 37415728)
- Berberine inhibits the reaction [[Cadmium co-treated with Aluminum co-treated with Fluorides] results in increased expression of IL6 protein] (PMID 29170048)
- [Cadmium co-treated with Aluminum co-treated with Fluorides] results in increased expression of IL6 protein (PMID 29170048)
- caffeic acid inhibits the reaction [Aluminum results in increased expression of IL6 protein] (PMID 27368151)
- [Aluminum co-treated with Iron] results in increased phosphorylation of MAPK3 protein (PMID 16728372)
- Berberine inhibits the reaction [[Cadmium co-treated with Aluminum co-treated with Fluorides] results in increased expression of MAPT mRNA] (PMID 29170048)
- [Cadmium co-treated with Aluminum co-treated with Fluorides] results in increased expression of MAPT mRNA (PMID 29170048)
- [Aluminum Chloride results in increased abundance of Aluminum] which results in decreased expression of NES protein (PMID 32959702)
- Sildenafil Citrate inhibits the reaction [[Aluminum Chloride results in increased abundance of Aluminum] which results in decreased expression of NES protein] (PMID 32959702)
- [Aluminum co-treated with Lead co-treated with Mercury co-treated with Manganese co-treated with Selenium] results in decreased expression of NFE2L2 protein (PMID 37415728)
- [Aluminum co-treated with Lead co-treated with Mercury co-treated with Manganese co-treated with Zinc] results in decreased expression of NFE2L2 protein (PMID 37415728)
- [Aluminum co-treated with Lead co-treated with Mercury co-treated with Manganese] results in decreased expression of NFE2L2 protein (PMID 37415728)
- [Aluminum co-treated with Lead co-treated with Mercury co-treated with Manganese co-treated with Zinc] results in decreased expression of NFKB1 protein (PMID 37415728)
- [Aluminum co-treated with Lead co-treated with Mercury co-treated with Manganese] results in decreased expression of NFKB1 protein (PMID 37415728)
- [Aluminum co-treated with Iron] results in increased expression of NOS2 protein (PMID 16728372)
- [Enkephalin, D-Penicillamine (2,5)- binds to and results in increased activity of OPRD1 protein] which results in decreased abundance of Aluminum (PMID 7477890)
- Vitamin E inhibits the reaction [Aluminum results in increased expression of S100B protein] (PMID 16545059)
- [Aluminum Chloride results in increased abundance of Aluminum] which results in increased expression of SNCA protein (PMID 32959702)
- Sildenafil Citrate inhibits the reaction [[Aluminum Chloride results in increased abundance of Aluminum] which results in increased expression of SNCA protein] (PMID 32959702)
- TFRC protein affects the uptake of Aluminum (PMID 9630424)
- [Aluminum Chloride results in increased abundance of Aluminum] which results in increased expression of TNF protein (PMID 32959702)
- [Aluminum co-treated with Lead co-treated with Mercury co-treated with Manganese] results in increased expression of TNF protein (PMID 37415728)
- Berberine inhibits the reaction [[Cadmium co-treated with Aluminum co-treated with Fluorides] results in increased expression of TNF mRNA] (PMID 29170048)
- Berberine inhibits the reaction [[Cadmium co-treated with Aluminum co-treated with Fluorides] results in increased expression of TNF protein] (PMID 29170048)
- [Cadmium co-treated with Aluminum co-treated with Fluorides] results in increased expression of TNF mRNA (PMID 29170048)
- [Cadmium co-treated with Aluminum co-treated with Fluorides] results in increased expression of TNF protein (PMID 29170048)
- caffeic acid inhibits the reaction [Aluminum results in increased expression of TNF protein] (PMID 27368151)
- Sildenafil Citrate inhibits the reaction [[Aluminum Chloride results in increased abundance of Aluminum] which results in increased expression of TNF protein] (PMID 32959702)
- Vitamin E inhibits the reaction [Aluminum results in increased expression of TNF protein] (PMID 16545059)
- [Aluminum Chloride results in increased abundance of Aluminum] which results in increased expression of VCAM1 protein (PMID 32959702)
- Sildenafil Citrate inhibits the reaction [[Aluminum Chloride results in increased abundance of Aluminum] which results in increased expression of VCAM1 protein] (PMID 32959702)
- [Aluminum Chloride results in increased abundance of Aluminum] which results in decreased expression of VEGFA protein (PMID 32959702)
- Sildenafil Citrate inhibits the reaction [[Aluminum Chloride results in increased abundance of Aluminum] which results in decreased expression of VEGFA protein] (PMID 32959702)

Effects on cell and tissue processes:
- Berberine inhibits the reaction [[Cadmium co-treated with Aluminum co-treated with Fluorides] results in increased apoptotic chromosome condensation], in CA1 Region, Hippocampal, Neurons (PMID 29170048)
- [Cadmium co-treated with Aluminum co-treated with Fluorides] results in increased apoptotic chromosome condensation, in CA1 Region, Hippocampal, Neurons (PMID 29170048)
- Aluminum results in decreased cAMP biosynthetic process, in Hippocampus (PMID 24973631)
- [Aluminum Chloride results in increased abundance of Aluminum] which affects cGMP metabolic process, in Brain (PMID 32959702)
- [[Aluminum Chloride results in increased abundance of Aluminum] which affects cGMP metabolic process] which results in decreased abundance of Cyclic GMP, in Brain (PMID 32959702)
- Sildenafil Citrate inhibits the reaction [[[Aluminum Chloride results in increased abundance of Aluminum] which affects cGMP metabolic process] which results in decreased abundance of Cyclic GMP], in Brain (PMID 32959702)
- [Aluminum Chloride results in increased abundance of Aluminum] which results in increased detection of oxidative stress, in Brain (PMID 32959702)
- [[Aluminum Chloride results in increased abundance of Aluminum] which results in increased detection of oxidative stress] which results in increased abundance of Malondialdehyde, in Brain (PMID 32959702)
- [[Aluminum Chloride results in increased abundance of Aluminum] which results in increased detection of oxidative stress] which results in increased abundance of Nitric Oxide, in Brain (PMID 32959702)
- [Aluminum co-treated with Lead co-treated with Mercury co-treated with Manganese co-treated with Selenium] results in increased detection of oxidative stress, in Cerebral Cortex (PMID 37415728)
- [[Aluminum co-treated with Lead co-treated with Mercury co-treated with Manganese co-treated with Selenium] results in increased detection of oxidative stress] which results in increased abundance of Nitric Oxide, in Cerebral Cortex (PMID 37415728)
- [Aluminum co-treated with Lead co-treated with Mercury co-treated with Manganese co-treated with Zinc co-treated with Selenium] results in increased detection of oxidative stress, in Cerebellum (PMID 37415728)
- [[Aluminum co-treated with Lead co-treated with Mercury co-treated with Manganese co-treated with Zinc co-treated with Selenium] results in increased detection of oxidative stress] which results in increased abundance of Malondialdehyde, in Cerebellum (PMID 37415728)
- [Aluminum co-treated with Lead co-treated with Mercury co-treated with Manganese] results in increased detection of oxidative stress, in Cerebellum (PMID 37415728)
- [Aluminum co-treated with Lead co-treated with Mercury co-treated with Manganese] results in increased detection of oxidative stress, in Cerebral Cortex (PMID 37415728)
- [[Aluminum co-treated with Lead co-treated with Mercury co-treated with Manganese] results in increased detection of oxidative stress] which results in increased abundance of Malondialdehyde, in Cerebellum (PMID 37415728)
- [[Aluminum co-treated with Lead co-treated with Mercury co-treated with Manganese] results in increased detection of oxidative stress] which results in increased abundance of Malondialdehyde, in Cerebral Cortex (PMID 37415728)
- [[Aluminum co-treated with Lead co-treated with Mercury co-treated with Manganese] results in increased detection of oxidative stress] which results in increased abundance of Nitric Oxide, in Cerebellum (PMID 37415728)
- [[Aluminum co-treated with Lead co-treated with Mercury co-treated with Manganese] results in increased detection of oxidative stress] which results in increased abundance of Nitric Oxide, in Cerebral Cortex (PMID 37415728)
- Sildenafil Citrate inhibits the reaction [[[Aluminum Chloride results in increased abundance of Aluminum] which results in increased detection of oxidative stress] which results in increased abundance of Glutathione], in Brain (PMID 32959702)
- Sildenafil Citrate inhibits the reaction [[[Aluminum Chloride results in increased abundance of Aluminum] which results in increased detection of oxidative stress] which results in increased abundance of Malondialdehyde], in Brain (PMID 32959702)
- Aluminum results in decreased glutathione biosynthetic process, in Brain (PMID 24486960)
- [Aluminum Chloride results in increased abundance of Aluminum] which affects glutathione metabolic process, in Brain (PMID 32959702)
- [[Aluminum Chloride results in increased abundance of Aluminum] which affects glutathione metabolic process] which results in decreased abundance of Glutathione, in Brain (PMID 32959702)
- Sildenafil Citrate inhibits the reaction [[[Aluminum Chloride results in increased abundance of Aluminum] which affects glutathione metabolic process] which results in decreased abundance of Glutathione], in Brain (PMID 32959702)
- [Aluminum co-treated with Lead co-treated with Mercury co-treated with Manganese] results in decreased glutathione peroxidase activity, in Cerebral Cortex (PMID 37415728)
- Aluminum results in increased leukotriene B4 biosynthetic process, in Liver (PMID 27368151)
- caffeic acid inhibits the reaction [Aluminum results in increased leukotriene B4 biosynthetic process], in Liver (PMID 27368151)
- Aluminum results in increased lipid catabolic process, in Penis (PMID 26723573)
- Aluminum results in increased lipid catabolic process, in Liver (PMID 27368151)
- caffeic acid inhibits the reaction [Aluminum results in increased lipid catabolic process], in Liver (PMID 27368151)
- 6-methoxytryptoline inhibits the reaction [[Aluminum co-treated with Ascorbic Acid co-treated with ferric chloride] results in increased membrane lipid catabolic process], in Synaptosomes (PMID 12755500)
- [Aluminum co-treated with Ascorbic Acid co-treated with ferric chloride] results in increased membrane lipid catabolic process, in Synaptosomes (PMID 12755500)
- Melatonin inhibits the reaction [[Aluminum co-treated with Ascorbic Acid co-treated with ferric chloride] results in increased membrane lipid catabolic process], in Synaptosomes (PMID 12755500)
- [Aluminum Chloride results in increased abundance of Aluminum] which affects memory (PMID 32959702)
- [Aluminum co-treated with Lead co-treated with Mercury co-treated with Manganese] affects memory (PMID 37415728)
- Berberine inhibits the reaction [[Cadmium co-treated with Aluminum co-treated with Fluorides] results in decreased memory] (PMID 29170048)
- [Cadmium co-treated with Aluminum co-treated with Fluorides] results in decreased memory (PMID 29170048)
- Sildenafil Citrate inhibits the reaction [[Aluminum Chloride results in increased abundance of Aluminum] which affects memory] (PMID 32959702)
- Berberine inhibits the reaction [[Cadmium co-treated with Aluminum co-treated with Fluorides] results in increased monoamine oxidase activity], in Serum (PMID 29170048)
- Berberine inhibits the reaction [[Cadmium co-treated with Aluminum co-treated with Fluorides] results in increased monoamine oxidase activity], in Brain (PMID 29170048)
- [Cadmium co-treated with Aluminum co-treated with Fluorides] results in increased monoamine oxidase activity, in Serum (PMID 29170048)
- [Cadmium co-treated with Aluminum co-treated with Fluorides] results in increased monoamine oxidase activity, in Brain (PMID 29170048)
- [Aluminum Chloride results in increased abundance of Aluminum] which results in increased neuron apoptotic process, in Hippocampus (PMID 32959702)
- [Aluminum Chloride results in increased abundance of Aluminum] which results in increased neuron apoptotic process, in Cerebral Cortex (PMID 32959702)
- Sildenafil Citrate inhibits the reaction [[Aluminum Chloride results in increased abundance of Aluminum] which results in increased neuron apoptotic process], in Hippocampus (PMID 32959702)
- Sildenafil Citrate inhibits the reaction [[Aluminum Chloride results in increased abundance of Aluminum] which results in increased neuron apoptotic process], in Cerebral Cortex (PMID 32959702)
- Berberine inhibits the reaction [[Cadmium co-treated with Aluminum co-treated with Fluorides] results in increased positive regulation of cellular response to oxidative stress], in Serum (PMID 29170048)
- Berberine inhibits the reaction [[Cadmium co-treated with Aluminum co-treated with Fluorides] results in increased positive regulation of cellular response to oxidative stress], in Brain (PMID 29170048)
- [Cadmium co-treated with Aluminum co-treated with Fluorides] results in increased positive regulation of cellular response to oxidative stress, in Serum (PMID 29170048)
- [Cadmium co-treated with Aluminum co-treated with Fluorides] results in increased positive regulation of cellular response to oxidative stress, in Brain (PMID 29170048)
- [Aluminum Chloride results in increased abundance of Aluminum] which results in decreased superoxide dismutase activity, in Brain (PMID 32959702)
- [Aluminum co-treated with Lead co-treated with Mercury co-treated with Manganese co-treated with Selenium co-treated with Zinc] results in decreased superoxide dismutase activity, in Cerebellum (PMID 37415728)
- [Aluminum co-treated with Lead co-treated with Mercury co-treated with Manganese co-treated with Selenium] results in decreased superoxide dismutase activity, in Cerebellum (PMID 37415728)
- [Aluminum co-treated with Lead co-treated with Mercury co-treated with Manganese] results in decreased superoxide dismutase activity, in Cerebellum (PMID 37415728)
- Aluminum results in decreased superoxide dismutase activity, in Liver (PMID 27368151)
- caffeic acid inhibits the reaction [Aluminum results in decreased superoxide dismutase activity], in Liver (PMID 27368151)
- Sildenafil Citrate inhibits the reaction [[Aluminum Chloride results in increased abundance of Aluminum] which results in decreased superoxide dismutase activity], in Brain (PMID 32959702)
